malonate degradation I (biotin-independent) (MetaCyc pathway)

4 reactions in ModelSEED biochemistry, ordered through shared intermediates.

1. Malonyl-CoA + Malonate-Decarboxylases-Thiol-Form <=> CoA + Malonate-Decarboxylases-Malonyl-Form
  [Acyl-carrier protein] S-malonyltransferase, rxn25791; EC 2.3.1.-
2. H+ + Malonate-Decarboxylases-Malonyl-Form <=> CO2 + Malonate-Decarboxylases-Acetyl-Form
  malonyl-S-ACP decarboxylase, rxn25793; EC 4.1.1.87
3. Malonate + Malonate-Decarboxylases-Acetyl-Form <=> Acetate + Malonate-Decarboxylases-Malonyl-Form
  acetyl-S-ACP:malonate ACP-SH transferase, rxn25792; EC 2.3.1.187
4. Malonyl-CoA + Holo-malonate-decarboxylases <=> CoA + Malonate-Decarboxylases-Malonyl-Form
  unnamed reaction, rxn45571

Classes: Malonate Degradation; Carboxylate Degradation; Degradation/Utilization/Assimilation